Lipid Biosynthesis (Phospholipid) in Methanothermobacter marburgensis str. Marburg
Subsystem of Casini2022 - Methanothermobacter marburgensis Marburg (BioModels MODEL2211290003), a genome-scale metabolic model of Methanothermobacter marburgensis str. Marburg. It holds 10 reactions and 8 genes.

1. Archaetidylserine (AS) synthase, EC 2.7.8.38
   L-Serine + unsaturated CDP-2,3-digeranylgeranyl-sn-glycerol, CDP-archaeol, unsaturated and phosphorylated CDP-archaeol → CMP, Cytidine-5'-monophosphate, Cytidylic acid, Cytidine monophosphate + Intracellular proton, H+_c + 2,3-di-O-geranylgeranyl-sn-glyceroserine, unsaturated archaetidylserine, 2,3-bis-O-(geranylgeranyl)-sn-glycero-1-phospho-L-serine, unsaturated PS-AR  (cytosol)
   Genes: ISG34_06965
   KEGG R10255

2. archaetidylglycerol (AG) (phosphate) synthase
   glycerol 1-phosphate, Glycerol-3-phosphate + unsaturated CDP-2,3-digeranylgeranyl-sn-glycerol, CDP-archaeol, unsaturated and phosphorylated CDP-archaeol ⇌ CMP, Cytidine-5'-monophosphate, Cytidylic acid, Cytidine monophosphate + Intracellular proton, H+_c + 2,3-di-O-geranyl-sn-glycerol-1-phospho-3'-sn-glycerol phosphate  (cytosol)
   Genes: ISG34_01330

3. unsaturated archaetidylglycerol phosphate phosphatase, AG biosynthesis
   H2O + 2,3-di-O-geranyl-sn-glycerol-1-phospho-3'-sn-glycerol phosphate ⇌ Phosphate + 2,3-di-O-geranyl-sn-glycerol-1-phospho-3'-sn-glycerol, unsaturated gGG-AR  (cytosol)
   Genes: ISG34_05870

4. archaetidylglycerol (AG) reduction, saturated archaetidylglycerol, EC 1.3.7.11
   16 Intracellular proton, H+_c + 8 reduced ferredoxin + 2,3-di-O-geranyl-sn-glycerol-1-phospho-3'-sn-glycerol, unsaturated gGG-AR ⇌ 8 oxidized ferredoxin + 2,3-di-O-phytanyl-sn-glycerol-1-phospho-3'-sn-glycerol, saturated archaetidylglycerol, gGG-AR  (cytosol)
   Genes: (ISG34_03610 and ISG34_03615) or (ISG34_01460 and ISG34_01465)

5. Archaetidylserine (AS) reduction, saturated archaetidylserine, EC 1.3.7.11
   2,3-di-O-geranylgeranyl-sn-glyceroserine, unsaturated archaetidylserine, 2,3-bis-O-(geranylgeranyl)-sn-glycero-1-phospho-L-serine, unsaturated PS-AR + 8 reduced ferredoxin + 16 Intracellular proton, H+_c ⇌ 2,3-O-phytanyl-sn-glycero-1-phosphoserine, saturated archaetidylserine + 8 oxidized ferredoxin  (cytosol)
   Genes: (ISG34_03610 and ISG34_03615) or (ISG34_01460 and ISG34_01465)

6. archaetidylethanolamine reduction, (saturated archaetidylethanolamine biosynthesis), EC 1.3.7.11
   16 Intracellular proton, H+_c + 8 reduced ferredoxin + unsaturated archaetidylethanolamine (PE) PE-AR (uns) ⇌ 8 oxidized ferredoxin + saturated archaetidylethanolamine (PE) PE-AR  (cytosol)
   Genes: (ISG34_03610 and ISG34_03615) or (ISG34_01460 and ISG34_01465)

7. archaetidylinositol reduction, (saturated archaetidylinositol biosynthesis), EC 1.3.7.11
   16 Intracellular proton, H+_c + 8 reduced ferredoxin + unsaturated archaetidylinositol (AI) or (PI), 2,3-di-O-geranyl-sn-glycero-1-phospho-myo-inositol, PI-AR ⇌ 8 oxidized ferredoxin + saturated archaetidylinositol, 2,3-O-phytanyl-sn-glycero-1-phospho-myo-inositol, (PI saturated)  (cytosol)
   Genes: (ISG34_03610 and ISG34_03615) or (ISG34_01460 and ISG34_01465)

8. Digeranylgeranylglycerophospholipid reductase (DGGR): saturation of CDP archeol (ferredoxin), EC 1.3.7.11
   unsaturated CDP-2,3-digeranylgeranyl-sn-glycerol, CDP-archaeol, unsaturated and phosphorylated CDP-archaeol + 8 reduced ferredoxin + 16 Intracellular proton, H+_c ⇌ Saturated CPD archaeol, 2,3-bis-O-phytanyl-sn-glycerol 1-phosphate, core AR still with phosphorous + 8 oxidized ferredoxin  (cytosol)
   Genes: (ISG34_03610 and ISG34_03615) or (ISG34_01460 and ISG34_01465)
   KEGG R10331

9. Asd: archaetidylserine decarboxylase, unsaturated archaetidylethanolamine biosynthesis
   Intracellular proton, H+_c + 2,3-di-O-geranylgeranyl-sn-glyceroserine, unsaturated archaetidylserine, 2,3-bis-O-(geranylgeranyl)-sn-glycero-1-phospho-L-serine, unsaturated PS-AR → CO2 + unsaturated archaetidylethanolamine (PE) PE-AR (uns)  (cytosol)
   Genes: ISG34_06960

10. unsaturated archaetidylinositol phosphate phosphatase, AI biosynthesis
   unsaturated archaetidylinositol phosphate, AIP + H2O ⇌ Phosphate + unsaturated archaetidylinositol (AI) or (PI), 2,3-di-O-geranyl-sn-glycero-1-phospho-myo-inositol, PI-AR  (cytosol)
   Genes: ISG34_05870

Genes: ISG34_06965, ISG34_03610, ISG34_03615, ISG34_01460, ISG34_01465, ISG34_06960, ISG34_05870, ISG34_01330